Transport, ER membrane to Golgi membrane in Yarrowia lipolytica
Subsystem of iYali, a genome-scale metabolic model of Yarrowia lipolytica. It holds 5 reactions.

1. diglyceride transport, ER membrane-Golgi membrane (y103789)
   diglyceride [endoplasmic reticulum membrane] => diglyceride [Golgi membrane]
   Note: Collapsed lipid metabolism

2. phosphatidate transport, ER membrane-Golgi membrane (y103797)
   phosphatidate [endoplasmic reticulum membrane] <=> phosphatidate [Golgi membrane]
   Note: Collapsed lipid metabolism

3. 1-phosphatidyl-1D-myo-inositol transport, ER membrane-Golgi membrane (y103805)
   1-phosphatidyl-1D-myo-inositol [endoplasmic reticulum membrane] <=> 1-phosphatidyl-1D-myo-inositol [Golgi membrane]
   Note: Collapsed lipid metabolism

4. phosphatidyl-L-serine transport, ER membrane-Golgi membrane (y103813)
   phosphatidyl-L-serine [endoplasmic reticulum membrane] <=> phosphatidyl-L-serine [Golgi membrane]
   Note: Collapsed lipid metabolism

5. phosphatidylethanolamine transport, Golgi membrane-ER membrane (y103821)
   phosphatidylethanolamine [Golgi membrane] <=> phosphatidylethanolamine [endoplasmic reticulum membrane]
   Note: Collapsed lipid metabolism